Protein: ROBO1 (roundabout guidance receptor 1)
Species: Homo sapiens
Database: PhosphoSitePlus regulatory sites
Protein type: Cell adhesion; Membrane protein, integral; Motility/polarity/chemotaxis
UniProt: Q9Y6N7

Modified sites with a known effect (1):
- Y1073 phosphorylation: PSGQPTPyATTQLIQ | function: activity, inhibited | PMID 10892742
